U3 small nucleolar RNA-associated protein 22
KEGG ortholog K14544
Symbol: UTP22, NOL6

[Pathways]
Ribosome biogenesis in eukaryotes (map03008)

[Functional classification]
KEGG Orthology (KO) > Brite Hierarchies > Protein families: genetic information processing > Ribosome biogenesis
Ribosome biogenesis > Eukaryotic type > 90S particles > U3 small nucleolar RNA-associated proteins

[Genes in model organisms]
Homo sapiens (human): NOL6
Mus musculus (house mouse): Nol6
Drosophila melanogaster (fruit fly): Mat89Ba
Caenorhabditis elegans (nematode): nol-6
Saccharomyces cerevisiae (budding yeast): UTP22
Arabidopsis thaliana (thale cress): AT1G63810
Rattus norvegicus (rat): Nol6
Danio rerio (zebrafish): nol6
Schizosaccharomyces pombe (fission yeast): utp22
Oryza sativa japonica (Japanese rice): 4351600

[References]
Perez-Fernandez J et al. The 90S preribosome is a multimodular structure that is assembled through a hierarchical mechanism. Mol Cell Biol 27:5414-29 (2007) doi:10.1128/MCB.00380-07
Bernstein KA et al. The small-subunit processome is a ribosome assembly intermediate. Eukaryot Cell 3:1619-26 (2004) doi:10.1128/EC.3.6.1619-1626.2004
